GDP-D-rhamnose (cpd01999) in ModelSEED biochemistry

formula C16H23N5O15P2, charge -2, mass 587.0; SMILES C[C@H]1O[C@H](OP(=O)([O-])OP(=O)([O-])OC[C@H]2O[C@@H](n3cnc4c(=O)[nH]c(N)nc43)[C@H](O)[C@@H]2O)[C@@H](O)[C@@H](O)[C@@H]1O; InChIKey LQEBEXMHBLQMDB-GDJBGNAASA-L

Synonyms: GDP-6-deoxy-D-mannose; GDP-6-deoxy-alpha-D-mannose; GDP-6-deoxy-alpha-D-mannose dianion; GDP-D-Rha; GDP-alpha-D-Rha; GDP-alpha-D-rhamnose; guanosine 5'-[3-(6-deoxy-alpha-D-mannopyranosyl) diphosphate]

KEGG C03117; MetaCyc CPD-353; ChEBI 58224

Consumed in:
- NAD + GDP-D-rhamnose <=> NADH + H+ + GDP-4-dehydro-D-rhamnose (rxn02438, EC 1.1.1.187, 1.1.1.281)
- NADP + GDP-D-rhamnose <=> NADPH + H+ + GDP-4-dehydro-D-rhamnose (rxn02440, EC 1.1.1.187, 1.1.1.281)
- 2 H+ + Undecaprenyl diphospho N-acetyl-glucosamine + GDP-D-rhamnose <=> UMP + Rha-(alpha1,3)-N-acetylglucosamine pyrophosphorylundecaprenol (rxn13899)
- 4 H+ + 2 GDP-D-rhamnose + Rha-(alpha1,3)-N-acetylglucosamine pyrophosphorylundecaprenol <=> 2 GMP + Rha-(a1,3)-Rha-(a1,3)-Rha-(a1,3)-N-acetylglucosamine pyrophosphorylundecaprenol (rxn13900)
- 2 H+ + GDP-D-rhamnose + Rha-(a1,3)-Rha-(a1,3)-Rha-(a1,3)-N-acetylglucosamine pyrophosphorylundecaprenol <=> GMP + Rha-(a1,2)-Rha-(a1,3)-Rha-(a1,3)-Rha-(a1,3)-N-acetylglucosamine pyrophosphorylundecaprenol (rxn13901)
- GDP-D-rhamnose + NAD-P-OR-NOP <=> H+ + GDP-4-dehydro-D-rhamnose + NADH-P-OR-NOP (rxn16882, EC 1.1.1.187, 1.1.1.281)
- 2 GDP-D-rhamnose + 3,3'-dihydroxy-4,4'-diketo-beta,beta-carotene <=> 2 GDP + 2 H+ + astaxanthin dirhamnoside (rxn40536)
- GDP-D-rhamnose + N-Acetyl-alpha-D-galactosaminyl-diphospho-ditrans,octacis-undecaprenol <=> GDP + H+ + alpha-D-rhamnosyl-(1->3)-N-acetyl-alpha-D-galactosaminyl-1-diphospho-di-trans,octa-cis-undecaprenol (rxn56097)
- Undecaprenyl diphospho N-acetyl-glucosamine + GDP-D-rhamnose <=> GDP + H+ + alpha-D-rhamnosyl-(1->3)-N-acetyl-alpha-D-glucosaminyl-1-diphospho-di-trans,octa-cis-undecaprenol (rxn56098)